# Regulation of CAV1.1
KEGG network element N01282, Homo sapiens
Type: Reference

Definition:
STAC3 -> CAV1.1

Steps:
1) STAC3 activates CAV1.1 (CACNA1S).

Genes:
STAC3; SH3 and cysteine rich domain 3 (GeneID 246329)
CACNA1S; calcium voltage-gated channel subunit alpha1 S (GeneID 779)

Network maps:
Calcium signaling (nt06528)

References:
Maggi L et al. Ion Channel Gene Mutations Causing Skeletal Muscle Disorders: Pathomechanisms and Opportunities for Therapy. Cells 10:cells10061521 (2021) PMID:34208776
